Reactions and enzymes of one metabolic pathway
-  (EC 2.6.1); alanine transaminase (EC 2.6.1.2) [Homo sapiens GPT, GPT2; Mus musculus Gpt, Gpt2; Saccharomyces cerevisiae S288C ALT1; Escherichia coli K-12 alaA, alaC; Arabidopsis thaliana ALAAT1, ALAAT2, GGAT1, GGAT2]; branched-chain-amino-acid transaminase (EC 2.6.1.42) [Homo sapiens BCAT1, BCAT2; Mus musculus Bcat1, Bcat2; Saccharomyces cerevisiae S288C BAT1, BAT2; Escherichia coli K-12 ilvE; Arabidopsis thaliana BCAT1, BCAT2, BCAT3, BCAT5, BCAT6; Bacillus subtilis subsp. subtilis str. 168 ilvE, ilvK]: L-glutamate + 2-oxobutyrate = 2-oxoglutarate + 2-aminobutanoate
   note: natural substrates
   ids: MetaCyc RXN-20408; BRENDA BS353633,BS356546
- glutamate-cysteine ligase (EC 6.3.2.2) [Homo sapiens GCLC; Mus musculus Gclc; Saccharomyces cerevisiae S288C GSH1; Escherichia coli K-12 ybdK, gshA; Arabidopsis thaliana GSH1]: ATP + L-Glu + L-alpha-aminobutyrate = ADP + phosphate + gamma-L-Glu-L-alpha-aminobutyrate
   note: natural substrates
   ids: MetaCyc RXN-20400; SABIO-RK 7203; BRENDA BS369089
- glutathione synthase (EC 6.3.2.3) [Homo sapiens GSS; Mus musculus Gss; Saccharomyces cerevisiae S288C GSH2; Escherichia coli K-12 gshB; Arabidopsis thaliana GSH2]: ATP + gamma-Glu-aminobutyrate + Gly = ADP + phosphate + ophthalmic acid
   note: natural substrates
   ids: MetaCyc RXN-20401; SABIO-RK 10482; BRENDA BS567
Gene names in square brackets are Swiss-Prot proteins with that EC number.

Pathway: ophthalmate biosynthesis (MetaCyc pathway; reactions matched in BKMS-react)